RHEA:64292: 3,8,9,10-tetrahydroxy-6-methyl-1,4-dihydroanthracen-1-one + NADPH + H(+) = (3R)-3,8,9,10-tetrahydroxy-6-methyl-1,2,3,4-tetrahydroanthracen-1-one + NADP(+)

Left side:
- 3,8,9,10-tetrahydroxy-6-methyl-1,4-dihydroanthracen-1-one: CHEBI:150020; formula C15H12O5, charge 0; SMILES Cc1cc(O)c2c(O)c3c(c(O)c2c1)CC(O)=CC3=O
- NADPH [NADPH(4−)]: CHEBI:57783; formula C21H26N7O17P3, charge -4; SMILES NC(=O)C1=CN([C@@H]2O[C@H](COP(=O)([O-])OP(=O)([O-])OC[C@H]3O[C@@H](n4cnc5c(N)ncnc54)[C@H](OP(=O)([O-])[O-])[C@@H]3O)[C@@H](O)[C@H]2O)C=CC1
- H(+) [hydron]: CHEBI:15378; formula H, charge 1; SMILES [H+]
Right side:
- (3R)-3,8,9,10-tetrahydroxy-6-methyl-1,2,3,4-tetrahydroanthracen-1-one: CHEBI:150021; formula C15H14O5, charge 0; SMILES Cc1cc(O)c2c(O)c3c(c(O)c2c1)C[C@@H](O)CC3=O
- NADP(+) [NADP(3−)]: CHEBI:58349; formula C21H25N7O17P3, charge -3; SMILES NC(=O)c1ccc[n+]([C@@H]2O[C@H](COP(=O)([O-])OP(=O)([O-])OC[C@H]3O[C@@H](n4cnc5c(N)ncnc54)[C@H](OP(=O)([O-])[O-])[C@@H]3O)[C@@H](O)[C@H]2O)c1
Reaction SMILES (left to right): CC1=CC2=C(C(O)=C1)C(O)=C1C(=O)C=C(O)CC1=C2O.NC(=O)C1=CN([C@@H]2O[C@H](COP(=O)([O-])OP(=O)([O-])OC[C@H]3O[C@@H](N4C=NC5=C4N=CN=C5N)[C@H](OP(=O)([O-])[O-])[C@@H]3O)[C@@H](O)[C@H]2O)C=CC1.[H+]>>CC1=CC(O)=C2C(=C1)C(O)=C1C[C@@H](O)CC(=O)C1=C2O.NC(=O)C1=CC=C[N+]([C@@H]2O[C@H](COP(=O)([O-])OP(=O)([O-])OC[C@H]3O[C@@H](N4C=NC5=C4N=CN=C5N)[C@H](OP(=O)([O-])[O-])[C@@H]3O)[C@@H](O)[C@H]2O)=C1
Status: approved, chemically balanced.

Enzymes curated in Swiss-Prot (3 proteins, 3 organisms):
- Aspergillus nidulans (strain FGSC A4 / ATCC 38163 / CBS 112.46 / NRRL 194 / M139) (Emericella nidulans): mdpC, Short chain dehydrogenase mdpC (Q5BH34; physiological direction left-to-right; experimental; PMID:22909031, PMID:26266881)
- Aspergillus aculeatus (strain ATCC 16872 / CBS 172.66 / WB 5094): AacuN, Short chain dehydrogenase/reductase AacuN (A0A1L9WLH9; physiological direction left-to-right; by similarity)
- Cryptosporiopsis sp. (strain 8999): dmxR18, Short chain dehydrogenase/reductase dmxR18 (A0A4P8DJW8; physiological direction left-to-right; by similarity)

Literature: PMID:22909031, PMID:26266881
